Reaction: Hydrogen + 5,10-Methenyltetrahydromethanopterin <-> H+ + 5,10-Methylenetetrahydromethanopterin (SABIO-RK)